PEAK1-PPP1CA-SHC1 complex
Homo sapiens, CORUM

PPP1CA and PPP1CC might be recruited to SHC1 through SGK269, alarge protein with a C-terminal pseudokinase domain and an N-terminalregion with numerous potential sites of phosphorylation and predictedinteraction motifs. (PMID: 23846654)

Synonyms: PPP1CA -SHC1-SGK269 complex
Cell line: HEK293 cells
Purification: mass spectrometry studies of complexes
Reference: PMID 23846654

Subunits (3):
- SHC1 (SHC adaptor protein 1): SHC-transforming protein 1
- PEAK1 (pseudopodium enriched atypical kinase 1): Inactive tyrosine-protein kinase PEAK1
- PPP1CA (protein phosphatase 1 catalytic subunit alpha): Serine/threonine-protein phosphatase PP1-alpha catalytic subunit
